Regulated entity: MAP2K7
Type: protein
Organism: Homo sapiens
Identifier: O14733
Protein name: Dual specificity mitogen-activated protein kinase kinase 7

Curated causal relations that act on it:
1. FLNA (Filamin-A) up-regulates the activity of MAP2K7 by binding.
  Evidence (PMID 20156194; Homo sapiens): We used Filamin-A-deficient cells to show that Filamin A enhances MKK7 activation and is important for synergistic stress-induced JNK activation in vivo. Thus Filamin A is a novel member of the group of scaffold proteins whose function is to link two MAPKKs together and promote JNK activation. The present study provides evidence that Filamin A is one of the 'binder' molecules presumed to directly and closely connect MKK4 and MKK7 so that they can mediate this tyrosine/threonine phosphorylation. We showed that Filamin A (as well as Filamin B and C) associate with MKK7 and MKK4, but not with JNK1 itself
2. MAPK8IP1 (C-Jun-amino-terminal kinase-interacting protein 1) up-regulates MAP2K7 by binding.
  Evidence (PMID 10490659; Homo sapiens): Both jip1 and jip2 selectively bind the mapkk isoform mkk7.
3. MAPK8IP2 (C-Jun-amino-terminal kinase-interacting protein 2) up-regulates MAP2K7 by binding.
  Evidence (PMID 10490659; Homo sapiens): Both jip1 and jip2 selectively bind the mapkk isoform mkk7.
  Evidence (PMID 9733513; Homo sapiens): Thus, both jip1 and jip2 selectively bind the mapkk isoform mkk7.
4. MAPK8IP3 (C-Jun-amino-terminal kinase-interacting protein 3) up-regulates MAP2K7 by binding.
  Evidence (PMID 10629060; Homo sapiens): These data demonstrate that jip3 interacts with proteins that can form a mapk signaling module, including jnk, mkk7, and mlk3
5. SH3RF1 (E3 ubiquitin-protein ligase SH3RF1) up-regulates MAP2K7 by binding.
  Evidence (PMID 12514131; Homo sapiens): We confirmed that posh binds activated rac1 and find that it also binds all mlk family members tested and interacts with mkk4/7 as well as jnk1 and jnk2.
6. TAOK2 (Serine/threonine-protein kinase TAO2) up-regulates MAP2K7 by binding.
  Evidence (PMID 10660600; Homo sapiens): Immunoprecipitated psk phosphorylates myelin basic protein and transfected psk stimulates mkk4 and mkk7 and activates the c-jun n-terminal kinase mitogen-activated protein kinase pathway.
7. MAP3K1 (Mitogen-activated protein kinase kinase kinase 1) up-regulates the activity of MAP2K7 by phosphorylation.
  Evidence (PMID 17110930; Homo sapiens, HEK-293 cell): Upon TNFα stimulation, MEKK1, ASK1, and TAK1 phosphorylate and activate MKK7, which in turn activates JNK
8. MAP3K1 (Mitogen-activated protein kinase kinase kinase 1) up-regulates MAP2K7 by phosphorylation at Ser271 (ISGRLVDsKAKTRSA), Thr275 (LVDSKAKtRSAGCAA).
  Evidence (PMID 9312068; Homo sapiens): Here we show that jnkk2, a novel member of the map kinase kinase family, was phosphorylated and activated by mekk1
9. MAP3K12 (Mitogen-activated protein kinase kinase kinase 12) up-regulates the activity of MAP2K7 by phosphorylation.
  Evidence (PMID 28111074; Homo sapiens): Collectively, these data suggest the hypothesis that ApoE activates DLK by increasing its levels
10. MAP3K13 (Mitogen-activated protein kinase kinase kinase 13) up-regulates MAP2K7 by phosphorylation.
  Evidence (PMID 11726277; Homo sapiens): Lzk directly phosphorylated and activated mkk7.
11. MAP3K2 (Mitogen-activated protein kinase kinase kinase 2) up-regulates the activity of MAP2K7 by phosphorylation.
  Evidence (PMID 25190348; Homo sapiens): MEKK2 can phosphorylate and activate MAP2K proteins MKK7 and MEK5, thereby promoting activation of JNK and ERK5, respectively [ xref ].
12. MAP3K20 (Mitogen-activated protein kinase kinase kinase 20) up-regulates the activity of MAP2K7 by phosphorylation.
  Evidence (PMID 11416147; Homo sapiens): We show here that members of the mixed-lineage kinase (MLK) family (including MLK1, MLK2, MLK3, and dual leucine zipper kinase [DLK]) are expressed in neuronal cells and are likely to act between Rac1/Cdc42 and MKK4 and -7 in death signaling.
  Evidence (PMID 12220515; Homo sapiens): This result suggests that ZAK activates JNK/SAPK mediated by downstream target, MKK7
13. MAP3K5 (Mitogen-activated protein kinase kinase kinase 5) up-regulates MAP2K7 by phosphorylation.
  Evidence (PMID 11959862; Homo sapiens): Activation of mkk7 by ask1
  Evidence (PMID 19920149; Homo sapiens): Ask1 is a member of a mapkkk family and functions as an upstream kinase engaged in c-jun nh2-terminal kinase (jnk)/p38 signaling via the phosphorylation and activation of mapkks, such as mkk3, -4, -6, and -7
14. MAP3K5 (Mitogen-activated protein kinase kinase kinase 5) up-regulates the activity of MAP2K7 by phosphorylation.
  Evidence (PMID 17110930; Homo sapiens, HEK-293 cell): Upon TNFα stimulation, MEKK1, ASK1, and TAK1 phosphorylate and activate MKK7, which in turn activates JNK
15. MAP3K7 (Mitogen-activated protein kinase kinase kinase 7) up-regulates the activity of MAP2K7 by phosphorylation.
  Evidence (PMID 21552290; Homo sapiens): TAK1 also phosphorylates and activates MKK6 and MKK7, leading to the activation of p38 and JNK kinase pathways, which may also contribute to disease pathogenesis (
  Evidence (PMID 17110930; Homo sapiens, HEK-293 cell): Upon TNFα stimulation, MEKK1, ASK1, and TAK1 phosphorylate and activate MKK7, which in turn activates JNK
16. RIPK2 (Receptor-interacting serine/threonine-protein kinase 2) up-regulates the activity of MAP2K7 by phosphorylation.
  Evidence (PMID 35115556; Homo sapiens): Collectively, the results suggest that RIPK2 binds to and activates MKK7. Radioactive in vitro kinase assay showed that RIPK2 can directly phosphorylate kinase-dead (K149A) MKK7 (Fig.  xref ).
17. WDR62 (WD repeat-containing protein 62) up-regulates the activity of MAP2K7 by relocalization.
  Evidence (PMID 30566428; Mus musculus): In the WT brain, the WDR62 scaffold organizes a protein complex including MEKK3, MKK4/7, and JNK1 to control NPC development during corticogenesis